Isobutyronitrile (cpd01603) in ModelSEED biochemistry

formula C4H7N, charge 0, mass 69.0; SMILES CC(C)C#N; InChIKey LRDFRRGEGBBSRN-UHFFFAOYSA-N

Synonyms: 1-cyano-1-methylethane; 2-cyanopropane; 2-methylpropane nitrile; 2-methylpropanenitrile; 2-methylpropionitrile; alpha-methylpropanenitrile; dimethylacetonitrile; isopropyl cyanide

KEGG C02420; MetaCyc CPD-4864; ChEBI 28638

Formed in:
- NADPH + (Z)-2-methylpropanal-oxime => H2O + NADP + H+ + Isobutyronitrile (rxn24044, EC 1.14.13.-)
- (Z)-2-methylpropanal-oxime => H2O + Isobutyronitrile (rxn41886)
Consumed in:
- NADPH + O2 + H+ + Isobutyronitrile => H2O + NADP + Acetone cyanhydrin (rxn24045, EC 1.14.13.-)
- O2 + Isobutyronitrile + Reduced flavin <=> H2O + H+ + Acetone cyanhydrin + Flavin (rxn48420)
- O2 + Isobutyronitrile + reduced [NADPH--hemoprotein reductase] <=> H2O + H+ + Acetone cyanhydrin + oxidized [NADPH--hemoprotein reductase] (rxn53228)